Members of one enzyme class:

- salicylate 1-monooxygenase. salicylate + NADH + O2 + 2 H(+) = catechol + CO2 + NAD(+) + H2O
- 4-hydroxybenzoate 3-monooxygenase. 4-hydroxybenzoate + NADPH + O2 + H(+) = 3,4-dihydroxybenzoate + NADP(+) + H2O
- Transferred entry: 1.14.14.9 (4-hydroxyphenylacetate 3-monooxygenase)
- melilotate 3-monooxygenase. 3-(2-hydroxyphenyl)propanoate + NADH + O2 + H(+) = 3-(2,3-dihydroxyphenyl)propanoate + NAD(+) + H2O
- imidazoleacetate 4-monooxygenase. imidazole-4-acetate + NADH + O2 + H(+) = 5-hydroxyimidazole-4-acetate + NAD(+) + H2O
- orcinol 2-monooxygenase. orcinol + NADH + O2 + H(+) = 2,3,5-trihydroxytoluene + NAD(+) + H2O
- phenol 2-monooxygenase (NADPH). phenol + NADPH + O2 + H(+) = catechol + NADP(+) + H2O
- flavin-containing monooxygenase. N,N-dimethylaniline + NADPH + O2 + H(+) = N,N-dimethylaniline N-oxide + NADP(+) + H2O
- kynurenine 3-monooxygenase. L-kynurenine + NADPH + O2 + H(+) = 3-hydroxy-L-kynurenine + NADP(+) + H2O
- 2,6-dihydroxypyridine 3-monooxygenase. 2,6-dihydroxypyridine + NADH + O2 + H(+) = 2,3,6-trihydroxypyridine + NAD(+) + H2O
- Transferred entry: 1.14.14.91 (trans-cinnamate 4-monooxygenase)
- Transferred entry: 1.14.14.92 (benzoate 4-monooxygenase)
- Transferred entry: 1.14.15.18 (calcidiol 1-monooxygenase)
- trans-cinnamate 2-monooxygenase. (E)-cinnamate + NADPH + O2 + H(+) = trans-2-coumarate + NADP(+) + H2O
- Transferred entry: 1.14.15.15 (cholestanetriol 26-monooxygenase)
- cyclopentanone monooxygenase. cyclopentanone + NADPH + O2 + H(+) = 5-valerolactone + NADP(+) + H2O
- Transferred entry: 1.14.14.23 (cholesterol 7alpha-monooxygenase)
- 4-hydroxyphenylacetate 1-monooxygenase. (1) 4-hydroxyphenylacetate + NADPH + O2 + H(+) = homogentisate + NADP(+) + H2O. (2) 4-hydroxyphenylacetate + NADH + O2 + H(+) = homogentisate + NAD(+) + H2O
- taxifolin 8-monooxygenase. (1) (2R,3R)-dihydroquercetin + NADH + O2 + H(+) = (2R,3R)-2,3-dihydrogossypetin + NAD(+) + H2O. (2) (2R,3R)-dihydroquercetin + NADPH + O2 + H(+) = (2R,3R)-2,3-dihydrogossypetin + NADP(+) + H2O
- 2,4-dichlorophenol 6-monooxygenase. 2,4-dichlorophenol + NADPH + O2 + H(+) = 3,5-dichlorocatechol + NADP(+) + H2O
- Transferred entry: 1.14.14.82 (flavonoid 3'-monooxygenase)
- cyclohexanone monooxygenase. cyclohexanone + NADPH + O2 + H(+) = hexano-6-lactone + NADP(+) + H2O
- 3-hydroxybenzoate 4-monooxygenase. 3-hydroxybenzoate + NADPH + O2 + H(+) = 3,4-dihydroxybenzoate + NADP(+) + H2O
- 3-hydroxybenzoate 6-monooxygenase. 3-hydroxybenzoate + NADH + O2 + H(+) = 2,5-dihydroxybenzoate + NAD(+) + H2O
- methane monooxygenase (soluble). (1) methane + NADH + O2 + H(+) = methanol + NAD(+) + H2O. (2) methane + NADPH + O2 + H(+) = methanol + NADP(+) + H2O
- Transferred entry: 1.14.18.4 (phosphatidylcholine 12-monooxygenase)
- 4-aminobenzoate 1-monooxygenase. (1) 4-aminobenzoate + NADH + O2 + 2 H(+) = 4-aminophenol + CO2 + NAD(+) + H2O. (2) 4-aminobenzoate + NADPH + O2 + 2 H(+) = 4-aminophenol + CO2 + NADP(+) + H2O
- Transferred entry: 1.14.14.93 (3,9-dihydroxypterocarpan 6a-monooxygenase)
- 4-nitrophenol 2-monooxygenase. 4-nitrophenol + NADH + O2 + H(+) = 4-nitrocatechol + NAD(+) + H2O
- Transferred entry: 1.14.14.94 (leukotriene-B4 20-monooxygenase)
- 2-nitrophenol 2-monooxygenase. 2-nitrophenol + 2 NADPH + O2 + 2 H(+) = catechol + nitrite + 2 NADP(+) + H2O
- albendazole monooxygenase. albendazole + NADPH + O2 + H(+) = albendazole S-oxide + NADP(+) + H2O
- 4-hydroxybenzoate 3-monooxygenase [NAD(P)H]. (1) 4-hydroxybenzoate + NADH + O2 + H(+) = 3,4-dihydroxybenzoate + NAD(+) + H2O. (2) 4-hydroxybenzoate + NADPH + O2 + H(+) = 3,4-dihydroxybenzoate + NADP(+) + H2O
- leukotriene-E4 20-monooxygenase. leukotriene E4 + NADPH + O2 + H(+) = 20-hydroxy-leukotriene E4 + NADP(+) + H2O
- anthranilate 3-monooxygenase (deaminating). anthranilate + NADPH + O2 + 2 H(+) = 2,3-dihydroxybenzoate + NH4(+) + NADP(+)
- Transferred entry: 1.14.14.96 (5-O-(4-coumaroyl)-D-quinate 3'-monooxygenase)
- Transferred entry: 1.14.14.97 (methyltetrahydroprotoberberine 14-monooxygenase)
- anhydrotetracycline 6-monooxygenase. anhydrotetracycline + NADPH + O2 + H(+) = 5a,11a-dehydrotetracycline + NADP(+) + H2O
- nitric-oxide synthase (NADPH). 2 L-arginine + 3 NADPH + 4 O2 + H(+) = 2 L-citrulline + 2 nitric oxide + 3 NADP(+) + 4 H2O
- anthraniloyl-CoA monooxygenase. (1) anthraniloyl-CoA + 2 NADPH + O2 + 2 H(+) = 2-amino-5-oxocyclohex-1-enecarbonyl-CoA + 2 NADP(+) + H2O. (2) anthraniloyl-CoA + 2 NADH + O2 + 2 H(+) = 2-amino-5-oxocyclohex-1-enecarbonyl-CoA + 2 NAD(+) + H2O
- Transferred entry: 1.14.14.36 (tyrosine N-monooxygenase)
- Deleted entry
- Transferred entry: 1.1.1.443 (questin reductase) and 1.13.11.96 (questin hydroquinone dioxygenase)
- 2-hydroxybiphenyl 3-monooxygenase. biphenyl-2-ol + NADH + O2 + H(+) = biphenyl-2,3-diol + NAD(+) + H2O
- Transferred entry: 1.14.18.2 (CMP-N-acetylneuraminate monooxygenase)
- (-)-menthol monooxygenase. (-)-menthol + NADPH + O2 + H(+) = 1,4-menthane-3,8-diol + NADP(+) + H2O
- Transferred entry: 1.14.14.99 ((S)-limonene 3-monooxygenase)
- Transferred entry: 1.14.14.51 ((S)-limonene 6-monooxygenase)
- Transferred entry: 1.14.14.52 ((S)-limonene 7-monooxygenase)
- pentachlorophenol monooxygenase. (1) pentachlorophenol + NADPH + O2 + H(+) = 2,3,5,6-tetrachloro-1,4-benzoquinone + chloride + NADP(+) + H2O. (2) 2,3,5,6-tetrachlorophenol + NADPH + O2 = 2,3,5,6-tetrachlorohydroquinone + NADP(+) + H2O
- 6-oxocineole dehydrogenase. 6-oxocineole + NADPH + O2 + H(+) = 1,6,6-trimethyl-2,7-dioxabicyclo[3.2.2]nonan-3-one + NADP(+) + H2O
- Transferred entry: 1.14.14.88 (isoflavone 3'-hydroxylase)
- Transferred entry: 1.14.14.89 (4'-methoxyisoflavone 2'-hydroxylase)
- ketosteroid monooxygenase. (1) progesterone + NADPH + O2 + H(+) = testosterone acetate + NADP(+) + H2O. (2) androst-4-ene-3,17-dione + NADPH + O2 + H(+) = testololactone + NADP(+) + H2O. (3) 17alpha-hydroxyprogesterone + NADPH + O2 = androst-4-ene-3,17-dione + acetate + NADP(+) + H2O
- Transferred entry: 1.14.14.98 (protopine 6-monooxygenase)
- Transferred entry: 1.14.14.100 (dihydrosanguinarine 10-monooxygenase)
- Transferred entry: 1.14.14.101 (dihydrochelirubine 12-monooxygenase)
- benzoyl-CoA 3-monooxygenase. benzoyl-CoA + NADPH + O2 + H(+) = 3-hydroxybenzoyl-CoA + NADP(+) + H2O
- L-lysine N(6)-monooxygenase (NADPH). L-lysine + NADPH + O2 = N(6)-hydroxy-L-lysine + NADP(+) + H2O
- Transferred entry: 1.14.14.29 (25/26-hydroxycholesterol 7alpha-hydroxylase)
- 2-hydroxyquinoline 8-monooxygenase. quinolin-2-ol + NADH + O2 + H(+) = quinoline-2,8-diol + NAD(+) + H2O
- 4-hydroxyquinoline 3-monooxygenase. quinolin-4-ol + NADH + O2 + H(+) = quinoline-3,4-diol + NAD(+) + H2O
- 3-hydroxyphenylacetate 6-hydroxylase. (1) 3-hydroxyphenylacetate + NADPH + O2 + H(+) = homogentisate + NADP(+) + H2O. (2) 3-hydroxyphenylacetate + NADH + O2 + H(+) = homogentisate + NAD(+) + H2O
- 4-hydroxybenzoate 1-hydroxylase. (1) 4-hydroxybenzoate + NADPH + O2 + 2 H(+) = hydroquinone + CO2 + NADP(+) + H2O. (2) 4-hydroxybenzoate + NADH + O2 + 2 H(+) = hydroquinone + CO2 + NAD(+) + H2O
- Deleted entry
- 2-hydroxycyclohexanone 2-monooxygenase. 2-hydroxycyclohexan-1-one + NADPH + O2 = 6-oxohexanoate + NADP(+) + H2O
- Transferred entry: 1.14.14.55 (quinine 3-monooxygenase)
- Transferred entry: 1.14.14.37 (4-hydroxyphenylacetaldehyde oxime monooxygenase)
- alkene monooxygenase. propene + NADH + O2 + H(+) = 1,2-epoxypropane + NAD(+) + H2O
- Transferred entry: 1.14.14.154 (sterol 14alpha-demethylase)
- Transferred entry: 1.14.14.102 (N-methylcoclaurine 3'-monooxygenase)
- Transferred entry: 1.14.18.9 (4alpha-methylsterol monooxygenase)
- Transferred entry: 1.14.14.103 (tabersonine 16-hydroxylase)
- Transferred entry: 1.14.14.85 (7-deoxyloganate 7-hydroxylase)
- Transferred entry: 1.14.14.104 (vinorine hydroxylase)
- Transferred entry: 1.14.14.105 (taxane 10beta-hydroxylase)
- Transferred entry: 1.14.14.106 (taxane 13alpha-hydroxylase)
- Transferred entry: 1.14.14.86 (ent-kaurene monooxygenase)
- Transferred entry: 1.14.14.107 (ent-kaurenoic acid monooxygenase)
- Transferred entry: 1.14.14.53 ((R)-limonene 6-monooxygenase)
- magnesium-protoporphyrin IX monomethyl ester (oxidative) cyclase. Mg-protoporphyrin IX 13-monomethyl ester + 3 NADPH + 3 O2 + 2 H(+) = 3,8-divinyl protochlorophyllide a + 3 NADP(+) + 5 H2O
- vanillate monooxygenase. vanillate + NADH + O2 + H(+) = 3,4-dihydroxybenzoate + formaldehyde + NAD(+) + H2O
- precorrin-3B synthase. precorrin-3A + NADH + O2 + 2 H(+) = precorrin-3B + NAD(+) + H2O
- 4-hydroxyacetophenone monooxygenase. 4'-hydroxyacetophenone + NADPH + O2 + H(+) = 4-acetoxyphenol + NADP(+) + H2O
- Transferred entry: 1.14.14.135 (glyceollin synthase)
- Transferred entry: 1.14.13.136 (Transferred entry: 1.14.14.87)
- Transferred entry: 1.14.14.140 (Transferred entry: 1.14.14.162)
- Transferred entry: 1.14.14.81 (flavonoid 3',5'-hydroxylase)
- Transferred entry: 1.14.14.90 (isoflavone 2'-hydroxylase)
- Transferred entry: 1.14.15.21 (zeaxanthin epoxidase)
- Transferred entry: 1.14.14.136 (deoxysarpagine hydroxylase)
- phenylacetone monooxygenase. phenylacetone + NADPH + O2 + H(+) = benzyl acetate + NADP(+) + H2O
- Transferred entry: 1.14.14.137 ((+)-abscisic acid 8'-hydroxylase)
- Transferred entry: 1.14.14.138 (lithocholate 6beta-hydroxylase)
- Transferred entry: 1.14.18.8 (Transferred entry: 1.14.14.139)
- Transferred entry: 1.14.14.139 (5beta-cholestane-3alpha,7alpha-diol 12alpha-hydroxylase)
- Transferred entry: 1.14.14.57 (taurochenodeoxycholate 6alpha-hydroxylase)
- Transferred entry: 1.14.14.25 (cholesterol 24-hydroxylase)
- Transferred entry: 1.14.14.26 (24-hydroxycholesterol 7alpha-hydroxylase)
- Transferred entry: 1.14.14.29 (25/26-hydroxycholesterol 7alpha-hydroxylase)
- senecionine N-oxygenase. senecionine + NADPH + O2 = senecionine N-oxide + NADP(+) + H2O
- Transferred entry: 1.14.14.141 (psoralen synthase)
- Transferred entry: 1.14.14.142 (8-dimethylallylnaringenin 2'-hydroxylase)
- Transferred entry: 1.14.14.143 ((+)-menthofuran synthase)
- monocyclic monoterpene ketone monooxygenase. (1) (1R,4S)-menthone + NADPH + O2 + H(+) = (4R,7S)-7-isopropyl-4-methyloxepan-2-one + NADP(+) + H2O. (2) dihydrocarvone + NADPH + O2 + H(+) = 4-isopropenyl-7-methyloxepan-2-one + NADP(+) + H2O. (3) dihydrocarvone + NADPH + O2 + H(+) = 6-isopropenyl-3-methyloxepan-2-one + NADP(+) + H2O. (4) 1-hydroxylimonen-2-one + NADPH + O2 = 3-isopropenyl-6-oxoheptanoate + NADP(+) + H2O
- Transferred entry: 1.14.15.39 (epi-isozizaene 5-monooxygenase)
- limonene 1,2-monooxygenase. (1) (4S)-limonene + NADPH + O2 + H(+) = limonene 1,2-epoxide + NADP(+) + H2O. (2) (4S)-limonene + NADH + O2 + H(+) = limonene 1,2-epoxide + NAD(+) + H2O. (3) (4R)-limonene + NADH + O2 + H(+) = limonene 1,2-epoxide + NAD(+) + H2O. (4) (4R)-limonene + NADPH + O2 + H(+) = limonene 1,2-epoxide + NADP(+) + H2O
- Transferred entry: 1.14.14.144 (abieta-7,13-diene hydroxylase)
- Transferred entry: 1.14.14.145 (abieta-7,13-dien-18-ol hydroxylase)
- Transferred entry: 1.14.14.146 (geranylgeraniol 18-hydroxylase)
- methanesulfonate monooxygenase (NADH). methanesulfonate + NADH + O2 = sulfite + formaldehyde + NAD(+) + H2O
- Transferred entry: 1.14.14.147 (22alpha-hydroxysteroid 23-monooxygenase)
- FAD-dependent urate hydroxylase. urate + NADH + O2 + H(+) = 5-hydroxyisourate + NAD(+) + H2O
- 6-hydroxynicotinate 3-monooxygenase. 6-hydroxynicotinate + NADH + O2 + 2 H(+) = 2,5-dihydroxypyridine + CO2 + NAD(+) + H2O
- Transferred entry: 1.14.14.148 (angelicin synthase)
- Transferred entry: 1.14.14.174 (geranylhydroquinone 3''-hydroxylase)
- Transferred entry: 1.14.14.39 (isoleucine N-monooxygenase)
- Transferred entry: 1.14.14.38 (valine N-monooxygenase)
- Transferred entry: 1.14.14.149 (5-epiaristolochene 1,3-dihydroxylase)
- Transferred entry: 1.14.14.150 (costunolide synthase)
- Transferred entry: 1.14.14.151 (premnaspirodiene oxygenase)
- chlorophyllide a oxygenase. chlorophyllide a + 2 NADPH + 2 O2 + 2 H(+) = chlorophyllide b + 2 NADP(+) + 3 H2O
- Transferred entry: 1.14.14.95 (germacrene A hydroxylase)
- Transferred entry: 1.14.14.40 (phenylalanine N-monooxygenase)
- Transferred entry: 1.14.14.156 (tryptophan N-monooxygenase)
- Transferred entry: 1.14.15.16 (vitamin D3 24-hydroxylase)
- 3-(3-hydroxy-phenyl)propanoic acid hydroxylase. (1) 3-(3-hydroxyphenyl)propanoate + NADH + O2 + H(+) = 3-(2,3-dihydroxyphenyl)propanoate + NAD(+) + H2O. (2) (2E)-3-(3-hydroxyphenyl)prop-2-enoate + NADH + O2 + H(+) = (2E)-3-(2,3-dihydroxyphenyl)prop-2-enoate + NAD(+) + H2O
- 7-methylxanthine demethylase. (1) 7-methylxanthine + NADPH + O2 + H(+) = xanthine + formaldehyde + NADP(+) + H2O. (2) 7-methylxanthine + NADH + O2 + H(+) = xanthine + formaldehyde + NAD(+) + H2O
- Transferred entry: 1.14.15.24 (beta-carotene 3-hydroxylase)
- pyrrole-2-carboxylate monooxygenase. pyrrole-2-carboxylate + NADH + O2 + H(+) = 5-hydroxypyrrole-2-carboxylate + NAD(+) + H2O
- dissimilatory dimethyl-sulfide monooxygenase. dimethyl sulfide + NADH + O2 + H(+) = methanethiol + formaldehyde + NAD(+) + H2O
- Transferred entry: 1.14.14.17 (squalene monooxygenase)
- Transferred entry: 1.14.15.32 (pentalenene oxygenase)
- Transferred entry: 1.14.14.152 (beta-amyrin 11-oxidase)
- 1-hydroxy-2-naphthoate hydroxylase. (1) 1-hydroxy-2-naphthoate + NADH + O2 + 2 H(+) = naphthalene-1,2-diol + CO2 + NAD(+) + H2O. (2) 1-hydroxy-2-naphthoate + NADPH + O2 + 2 H(+) = naphthalene-1,2-diol + CO2 + NADP(+) + H2O
- Transferred entry: 1.14.14.87 (2-hydroxyisoflavanone synthase)
- Transferred entry: 1.14.14.153 (indole-2-monooxygenase)
- Transferred entry: 1.14.14.157 (indolin-2-one monooxygenase)
- Transferred entry: 1.14.14.109 (3-hydroxyindolin-2-one monooxygenase)
- Transferred entry: 1.14.14.110 (2-hydroxy-1,4-benzoxazin-3-one monooxygenase)
- Transferred entry: 1.14.15.29 (cholest-4-en-3-one 26-monooxygenase [(25S)-3-oxocholest-4-en-26-oate forming])
- Transferred entry: 1.14.15.30 (3-ketosteroid 9alpha-monooxygenase)
- Transferred entry: 1.14.14.76 (ent-isokaurene C2/C3-hydroxylase)
- Transferred entry: 1.14.14.111 (9beta-pimara-7,15-diene oxidase)
- Transferred entry: 1.14.14.112 (ent-cassa-12,15-diene 11-hydroxylase)
- taxoid 14beta-hydroxylase. 10beta-hydroxytaxa-4(20),11-dien-5alpha-yl acetate + NADPH + O2 + H(+) = 10beta,14beta-dihydroxytaxa-4(20),11-dien-5alpha-yl acetate + NADP(+) + H2O
- Transferred entry: 1.14.14.182 (taxoid 7beta-hydroxylase)
- trimethylamine monooxygenase. trimethylamine + NADPH + O2 = trimethylamine N-oxide + NADP(+) + H2O
- phenylacetyl-CoA 1,2-epoxidase. phenylacetyl-CoA + NADPH + O2 + H(+) = 2-(1,2-epoxy-1,2-dihydrophenyl)acetyl-CoA + NADP(+) + H2O
- Transferred entry: 1.14.14.113 (alpha-humulene 10-hydroxylase)
- Transferred entry: 1.14.14.84 (linalool 8-monooxygenase)
- Transferred entry: 1.14.14.83 (geraniol 8-hydroxylase)
- (+)-sabinene 3-hydroxylase. (1R,5R)-sabinene + NADPH + O2 + H(+) = (1S,3R,5S)-sabinol + NADP(+) + H2O
- erythromycin 12 hydroxylase. erythromycin D + NADPH + O2 + H(+) = erythromycin C + NADP(+) + H2O
- alpha-pinene monooxygenase. (1S,5S)-alpha-pinene + NADH + O2 + H(+) = alpha-pinene oxide + NAD(+) + H2O
- Transferred entry: 1.14.14.133 (1,8-cineole 2-endo-monooxygenase)
- Transferred entry: 1.14.14.56 (1,8-cineole 2-exo-monooxygenase)
- Transferred entry: 1.14.14.114 (amorpha-4,11-diene 12 monooxygenase)
- Transferred entry: 1.14.14.24 (vitamin D 25-hydroxylase)
- (2,2,3-trimethyl-5-oxocyclopent-3-enyl)acetyl-CoA 1,5-monooxygenase. [(1R)-2,2,3-trimethyl-5-oxocyclopent-3-enyl]acetyl-CoA + NADPH + O2 + H(+) = [(2R)-3,3,4-trimethyl-6-oxo-3,6-dihydro-1H-pyran-2-yl]acetyl-CoA + NADP(+) + H2O
- (+)-camphor 6-exo-hydroxylase. (1R,4R)-camphor + NADPH + O2 + H(+) = (+)-6-exo-hydroxycamphor + NADP(+) + H2O
- Transferred entry: 1.14.14.108 (2,5-diketocamphane 1,2-monooxygenase)
- 6-hydroxy-3-succinoylpyridine 3-monooxygenase. 4-(6-hydroxypyridin-3-yl)-4-oxobutanoate + 2 NADH + O2 + 2 H(+) = 2,5-dihydroxypyridine + succinate semialdehyde + 2 NAD(+) + H2O
- Transferred entry: 1.13.11.65 (carotenoid isomerooxygenase)
- Transferred entry: 1.14.14.47 (nitric-oxide synthase (flavodoxin))
- 4-nitrocatechol 4-monooxygenase. (1) 4-nitrocatechol + NADPH + O2 = 2-hydroxy-1,4-benzoquinone + nitrite + NADP(+) + H2O. (2) 4-nitrocatechol + NADH + O2 = 2-hydroxy-1,4-benzoquinone + nitrite + NAD(+) + H2O
- 4-nitrophenol 4-monooxygenase. 4-nitrophenol + NADPH + O2 + H(+) = 1,4-benzoquinone + nitrite + NADP(+) + H2O
- indole-3-pyruvate monooxygenase. indole-3-pyruvate + NADPH + O2 + H(+) = (indol-3-yl)acetate + CO2 + NADP(+) + H2O
- Transferred entry: 1.14.18.5 (sphingolipid C4-monooxygenase)
- pentalenolactone D synthase. 1-deoxy-11-oxopentalenate + NADPH + O2 + H(+) = pentalenolactone D + NADP(+) + H2O
- neopentalenolactone D synthase. 1-deoxy-11-oxopentalenate + NADPH + O2 + H(+) = neopentalenolactone D + NADP(+) + H2O
- salicylate 5-hydroxylase. salicylate + NADH + O2 + H(+) = 2,5-dihydroxybenzoate + NAD(+) + H2O
- Transferred entry: 1.14.14.115 (11-oxo-beta-amyrin 30-oxidase)
- Transferred entry: 1.14.14.116 (averantin hydroxylase)
- Transferred entry: 1.14.14.117 (aflatoxin B synthase)
- Transferred entry: 1.14.14.118 (tryprostatin B 6-hydroxylase)
- Transferred entry: 1.14.14.119 (fumitremorgin C monooxygenase)
- methylxanthine N(1)-demethylase. (1) caffeine + NADH + O2 + H(+) = theobromine + formaldehyde + NAD(+) + H2O. (2) caffeine + NADPH + O2 + H(+) = theobromine + formaldehyde + NADP(+) + H2O. (3) theophylline + NADPH + O2 + H(+) = 3-methylxanthine + formaldehyde + NADP(+) + H2O. (4) theophylline + NADH + O2 + H(+) = 3-methylxanthine + formaldehyde + NAD(+) + H2O. (5) 1,7-dimethylxanthine + NADH + O2 + H(+) = 7-methylxanthine + formaldehyde + NAD(+) + H2O. (6) 1,7-dimethylxanthine + NADPH + O2 + H(+) = 7-methylxanthine + formaldehyde + NADP(+) + H2O
- methylxanthine N(3)-demethylase. (1) theobromine + NADH + O2 + H(+) = 7-methylxanthine + formaldehyde + NAD(+) + H2O. (2) theobromine + NADPH + O2 + H(+) = 7-methylxanthine + formaldehyde + NADP(+) + H2O. (3) 3-methylxanthine + NADH + O2 + H(+) = xanthine + formaldehyde + NAD(+) + H2O. (4) 3-methylxanthine + NADPH + O2 + H(+) = xanthine + formaldehyde + NADP(+) + H2O
- aklavinone 12-hydroxylase. aklavinone + NADPH + O2 + H(+) = epsilon-rhodomycinone + NADP(+) + H2O
- 13-deoxydaunorubicin hydroxylase. (1) 13-deoxydaunorubicin + NADPH + O2 + H(+) = 13-dihydrodaunorubicin + NADP(+) + H2O. (2) 13-dihydrodaunorubicin + NADPH + O2 + H(+) = daunorubicin + NADP(+) + 2 H2O
- 2-heptyl-3-hydroxy-4(1H)-quinolone synthase. 2-heptyl-4(1H)-quinolone + NADH + O2 + H(+) = 2-heptyl-3-hydroxy-4(1H)-quinolone + NAD(+) + H2O
- Transferred entry: 1.14.14.120 (dammarenediol 12-hydroxylase)
- Transferred entry: 1.14.14.121 (protopanaxadiol 6-hydroxylase)
- Transferred entry: 1.14.15.33 (pikromycin synthase)
- Transferred entry: 1.14.15.34 (20-oxo-5-O-mycaminosyltylactone 23-monooxygenase)
- L-evernosamine nitrososynthase. dTDP-beta-L-evernosamine + 2 NADPH + 2 O2 + H(+) = dTDP-2,3,6-trideoxy-3-C-methyl-4-O-methyl-3-nitroso-beta-L-arabino-hexopyranose + 2 NADP(+) + 3 H2O
- Transferred entry: 1.14.15.35 (6-deoxyerythronolide B hydroxylase)
- 5-methyl-1-naphthoate 3-hydroxylase. 5-methyl-1-naphthoate + NADPH + O2 + H(+) = 3-hydroxy-5-methyl-1-naphthoate + NADP(+) + H2O
- Transferred entry: 1.14.14.175 (ferruginol synthase)
- Transferred entry: 1.14.14.70 (ent-sandaracopimaradiene 3-hydroxylase)
- Transferred entry: 1.14.14.122 (oryzalexin E synthase)
- Transferred entry: 1.14.14.123 (oryzalexin D synthase)
- Transferred entry: 1.14.14.78 (phylloquinone omega-hydroxylase)
- L-ornithine N(5)-monooxygenase (NADPH). L-ornithine + NADPH + O2 = N(5)-hydroxy-L-ornithine + NADP(+) + H2O
- L-ornithine N(5)-monooxygenase [NAD(P)H]. (1) L-ornithine + NADPH + O2 = N(5)-hydroxy-L-ornithine + NADP(+) + H2O. (2) L-ornithine + NADH + O2 = N(5)-hydroxy-L-ornithine + NAD(+) + H2O
- Transferred entry: 1.14.14.124 (dihydromonacolin L hydroxylase)
- Transferred entry: 1.14.14.125 (monacolin L hydroxylase)
- Transferred entry: 1.14.14.79 (docosahexaenoic acid omega-hydroxylase)
- tetracenomycin A2 monooxygenase-diooxygenase. tetracenomycin A2 + 2 NADPH + 2 O2 + 2 H(+) = tetracenomycin C + 2 NADP(+) + H2O
- Transferred entry: 1.14.14.126 (beta-amyrin 28-monooxygenase)
- Transferred entry: 1.14.14.127 (methyl farnesoate epoxidase)
- Transferred entry: 1.14.14.128 (farnesoate epoxidase)
- Transferred entry: 1.14.14.129 (long-chain acyl-CoA omega-monooxygenase)
- Transferred entry: 1.14.14.80 (long-chain fatty acid omega-monooxygenase)
- Transferred entry: 1.14.14.130 (laurate 7-monooxygenase)
- Transferred entry: 1.14.14.31 (ipsdienol synthase)
- benzoyl-CoA 2,3-epoxidase. benzoyl-CoA + NADPH + O2 + H(+) = 2,3-epoxy-2,3-dihydrobenzoyl-CoA + NADP(+) + H2O
- salicyloyl-CoA 5-hydroxylase. 2-hydroxybenzoyl-CoA + NADH + O2 + H(+) = 2,5-dihydroxybenzoyl-CoA + NAD(+) + H2O
- 4-methyl-5-nitrocatechol 5-monooxygenase. (1) 4-methyl-5-nitrocatechol + NADPH + O2 = 2-hydroxy-5-methylquinone + nitrite + NADP(+) + H2O + H(+). (2) 4-methyl-5-nitrocatechol + NADH + O2 = 2-hydroxy-5-methylquinone + nitrite + NAD(+) + H2O + H(+)
- rifampicin monooxygenase. (1) rifampicin + NADPH + O2 = rifampicin para-naphthoquinone carboxamide + NADP(+) + H2O + H(+). (2) rifampicin + NADH + O2 = rifampicin para-naphthoquinone carboxamide + NAD(+) + H2O + H(+)
- 1,3,7-trimethyluric acid 5-monooxygenase. 1,3,7-trimethylurate + NADH + O2 + H(+) = 1,3,7-trimethyl-5-hydroxyisourate + NAD(+) + H2O
- Transferred entry: 1.14.14.131 (bursehernin 5'-monooxygenase)
- Transferred entry: 1.14.14.132 ((-)-4'-demethyl-deoxypodophyllotoxin 4-hydroxylase)
- protoasukamycin 4-monooxygenase. protoasukamycin + NADH + O2 + H(+) = 4-hydroxyprotoasukamycin + NAD(+) + H2O
- asperlicin C monooxygenase. (1) asperlicin C + NADH + O2 + H(+) = asperlicin E + NAD(+) + H2O. (2) asperlicin C + NADPH + O2 + H(+) = asperlicin E + NADP(+) + H2O
- protodeoxyviolaceinate monooxygenase. (1) protodeoxyviolaceinate + NADPH + O2 + H(+) = protoviolaceinate + NADP(+) + H2O. (2) protodeoxyviolaceinate + NADH + O2 + H(+) = protoviolaceinate + NAD(+) + H2O
- 5-methylphenazine-1-carboxylate 1-monooxygenase. 5-methyl-phenazine-1-carboxylate + NADH + O2 + 2 H(+) = pyocyanin + CO2 + NAD(+) + H2O
- resorcinol 4-hydroxylase (NADPH). resorcinol + NADPH + O2 + H(+) = benzene-1,2,4-triol + NADP(+) + H2O
- resorcinol 4-hydroxylase (NADH). resorcinol + NADH + O2 + H(+) = benzene-1,2,4-triol + NAD(+) + H2O
- Transferred entry: 1.14.15.28 (cholest-4-en-3-one 26-monooxygenase [(25R)-3-oxocholest-4-en-26-oate forming])
- aurachin C monooxygenase/isomerase. (1) aurachin C + NADH + O2 + H(+) = 4-hydroxy-2-methyl-3-oxo-4-[(2E,6E)-farnesyl]-3,4-dihydroquinoline 1-oxide + NAD(+) + H2O. (2) aurachin C + NADPH + O2 + H(+) = 4-hydroxy-2-methyl-3-oxo-4-[(2E,6E)-farnesyl]-3,4-dihydroquinoline 1-oxide + NADP(+) + H2O
- 3-hydroxy-4-methyl-anthranilyl-[aryl-carrier protein] 5-monooxygenase. 3-hydroxy-4-methylanthranilyl-[aryl-carrier protein] + NADH + O2 + H(+) = 3,5-dihydroxy-4-methylanthranilyl-[aryl-carrier protein] + NAD(+) + H2O
- violacein synthase. (1) protoviolaceinate + NADH + O2 + H(+) = violaceinate + NAD(+) + H2O. (2) protoviolaceinate + NADPH + O2 + H(+) = violaceinate + NADP(+) + H2O. (3) protodeoxyviolaceinate + NADPH + O2 + H(+) = deoxyviolaceinate + NADP(+) + H2O. (4) protodeoxyviolaceinate + NADH + O2 + H(+) = deoxyviolaceinate + NAD(+) + H2O
- F-actin monooxygenase. L-methionyl-[F-actin] + NADPH + O2 + H(+) = L-methionyl-(R)-S-oxide-[F-actin] + NADP(+) + H2O
- acetone monooxygenase (methyl acetate-forming). acetone + NADPH + O2 + H(+) = methyl acetate + NADP(+) + H2O
- propane 2-monooxygenase. propane + NADH + O2 + H(+) = propan-2-ol + NAD(+) + H2O
- jasmomic acid 12-hydroxylase. jasmonate + NADPH + O2 + H(+) = (1R,2R)-12-hydroxyjasmonate + NADP(+) + H2O
- tert-butanol monooxygenase. tert-butanol + NADPH + O2 + H(+) = 2-methylpropane-1,2-diol + NADP(+) + H2O
- butane monooxygenase (soluble). butane + NADH + O2 + H(+) = butan-1-ol + NAD(+) + H2O
- tetracycline 11a-monooxygenase. tetracycline + NADPH + O2 + H(+) = 11a-hydroxytetracycline + NADP(+) + H2O
- 6-methylpretetramide 4-monooxygenase. 6-methylpretetramide + NADPH + O2 + 2 H(+) = 4-hydroxy-6-methylpretetramide + NADP(+) + H2O
- 4-hydroxy-6-methylpretetramide 12a-monooxygenase. 4-hydroxy-6-methylpretetramide + NADPH + O2 = 4-dedimethylamino-4-oxo-anhydrotetracycline + NADP(+) + H2O
- 12-dehydrotetracycline 5-monooxygenase. 5a,11a-dehydrotetracycline + NADPH + O2 + H(+) = 5a,11a-dehydrooxytetracycline + NADP(+) + H2O
- indole-3-acetate monooxygenase. (indol-3-yl)acetate + NADH + O2 + H(+) = 2-hydroxy-(1H-indol-3-yl)acetate + NAD(+) + H2O
- toluene 4-monooxygenase. toluene + NADH + O2 + H(+) = 4-methylphenol + NAD(+) + H2O
- aliphatic glucosinolate S-oxygenase. a (Z)-omega-(methylsulfanyl)-N-sulfo-alkylhydroximate S-glucoside + NADPH + O2 + H(+) = a (Z)-omega-(methylsulfinyl)-alkyl-glucosinolate + NADP(+) + H2O
- dimethylamine monooxygenase. dimethylamine + NADPH + O2 + H(+) = methylamine + formaldehyde + NADP(+) + H2O
- carnitine monooxygenase. (R)-carnitine + NADH + O2 + H(+) = (3R)-3-hydroxy-4-oxobutanoate + trimethylamine + NAD(+) + H2O
- 2-polyprenylphenol 6-hydroxylase. a 2-(all-trans-polyprenyl)phenol + NADPH + O2 + H(+) = a 3-(all-trans-polyprenyl)benzene-1,2-diol + NADP(+) + H2O
- 5-pyridoxate monooxygenase. 5-pyridoxate + NADPH + O2 = 2-(acetamidomethylene)-3-(hydroxymethyl)succinate + NADP(+)
- 3-hydroxy-2-methylpyridine-5-carboxylate monooxygenase. (1) 3-hydroxy-2-methylpyridine-5-carboxylate + NADH + O2 = 2-(acetamidomethylene)succinate + NAD(+). (2) 3-hydroxy-2-methylpyridine-5-carboxylate + NADPH + O2 = 2-(acetamidomethylene)succinate + NADP(+)
- toluene 2-monooxygenase. (1) toluene + NADH + O2 + H(+) = 2-hydroxytoluene + NAD(+) + H2O. (2) 2-hydroxytoluene + NADH + O2 + H(+) = 3-methylcatechol + NAD(+) + H2O
- phenol 2-monooxygenase (NADH). phenol + NADH + O2 + H(+) = catechol + NAD(+) + H2O
- assimilatory dimethylsulfide S-monooxygenase. (1) dimethyl sulfide + NADH + O2 + H(+) = dimethyl sulfoxide + NAD(+) + H2O. (2) dimethyl sulfoxide + NADH + O2 + H(+) = dimethyl sulfone + NAD(+) + H2O
- 4beta-methylsterol monooxygenase. a 3beta-hydroxy-4,4-dimethylsteroid + 3 NADH + 3 O2 + 2 H(+) = a 3beta-hydroxy-4alpha-methylsteroid-4beta-carboxylate + 3 NAD(+) + 4 H2O
- stachydrine N-demethylase. (1) L-proline betaine + NADPH + O2 + H(+) = N-methyl-L-proline + formaldehyde + NADP(+) + H2O. (2) L-proline betaine + NADH + O2 + H(+) = N-methyl-L-proline + formaldehyde + NAD(+) + H2O
- L-aspartate N-monooxygenase (nitrosuccinate-forming). L-aspartate + 3 NADPH + 3 O2 + 2 H(+) = 2-nitrobutanedioate + 3 NADP(+) + 4 H2O
- 3-amino-4-hydroxybenzoate 2-monooxygenase. 3-amino-4-hydroxybenzoate + NADPH + O2 + H(+) = 3-amino-2,4-dihydroxybenzoate + NADP(+) + H2O
- nitrosourea synthase. N(omega)-methyl-L-arginine + 2 NADH + 3 O2 + H(+) = N(delta)-hydroxy-N(omega)-methyl-N(omega)-nitroso-L-citrulline + 2 NAD(+) + 3 H2O
- glycine betaine monooxygenase. glycine betaine + NADH + O2 + H(+) = N,N-dimethylglycine + formaldehyde + NAD(+) + H2O
- putrescine N-hydroxylase. putrescine + NADPH + O2 = N-hydroxyputrescine + NADP(+) + H2O
- 3-demethoxyubiquinone 3-hydroxylase (NADH). a 5-methoxy-2-methyl-3-(all-trans-polyprenyl)benzoquinone + NADH + O2 = a 3-demethylubiquinone + NAD(+) + H2O
- Transferred entry: 1.14.14.40 (phenylalanine N-monooxygenase)
- Transferred entry: 1.14.14.156 (tryptophan N-monooxygenase)
- Transferred entry: 1.14.13.127 (3-(3-hydroxy-phenyl)propanoic acid hydroxylase)
- Transferred entry: 1.14.15.16 (vitamin D3 24-hydroxylase)
- Transferred entry: 1.14.14.42 (homomethionine N-monooxygenase)
- hexahomomethionine N-hydroxylase. (1) hexahomomethionine + 2 O2 + 2 NADPH + 2 H(+) = 9-methylthiononanaldoxime + 3 H2O + CO2 + NADP(+). (2) pentahomomethionine + 2 O2 + 2 NADPH + 2 H(+) = 8-methylthiooctanaldoxime + 3 H2O + CO2 + NADP(+)
- 4-nitrophenol 2-hydroxylase. 4-nitrophenol + NADPH + O2 + H(+) = 4-nitrocatechol + NADP(+) + H2O
- Transferred entry: 1.14.14.41 ((E)-2-methylbutanal oxime monooxygenase)
- Transferred entry: 1.14.13.149 (phenylacetyl-CoA 1,2-epoxidase)

These make up enzyme class EC 1.14.13.-: Oxidoreductases > Acting on paired donors, with incorporation or reduction of molecular oxygen. The oxygen incorporated need not be derived from O2 > With NADH or NADPH as one donor, and incorporation of one atom of oxygen.
